# phosphatidylinositol 4-kinase type 2 alpha
Class: enzyme
Family: Phosphatidylinositol kinases
Genes: human PI4K2A; mouse Pi4k2a; rat Pi4k2a

Ligands:
- Approved drug: adenosine (inhibitor, inhibition, family selective; pIC50 4.5-5.0; human; PMID 21704602)